Relations of Homo sapiens ACOX3 in Recon X, through Pathway Commons
These relations were computed from reaction records, so a cited paper may support only one of the underlying steps.

ACOX3 catalyses a step that follows the step catalysed by ABCD3 [PMID 1679347, 7487879, 8188243, 11356164, 11591435, 12814641 and 1 more]; ACAA1 [PMID 1047780, 6766863, 7775433, 7923814, 8973539, 9568246 and 6 more]; ACAT2 [PMID 1679347, 7487879, 8188243, 11108725, 11591435, 12814641 and 1 more]; ACO1 [PMID 7061426, 7150652, 8717435, 11768308, 16906315]; ACO2 [PMID 7061426, 7150652, 8717435, 11768308, 16906315]; ACOT2 [PMID 1679347, 7487879, 8188243, 10092594, 10944470, 11591435 and 2 more]; ACOT4 [PMID 1679347, 7487879, 8188243, 9153233, 10092594, 10578051 and 13 more]; ACOT8 [PMID 1121274, 1679347, 3746130, 6378901, 7487879, 8188243 and 17 more]; ACOX1 [PMID 1047780, 7775433, 8973539, 10407780, 11135616, 11356167]; ACOX2 [PMID 1047780, 8973539, 10407780, 11135616, 11181649, 11356167]; ACSL1 [PMID 1047780, 1679347, 7487879, 7649996, 8188243, 8973539 and 16 more]; ACSL3 [PMID 1047780, 1679347, 7487879, 7649996, 8188243, 8973539 and 16 more]; ACSL4 [PMID 1047780, 1679347, 7487879, 7649996, 8188243, 8973539 and 16 more]; ACSL5 [PMID 1047780, 1679347, 7487879, 7649996, 8188243, 8973539 and 16 more]; ACSS1 [PMID 7061426, 7150652, 8717435, 11768308, 16906315]; ACSS2 [PMID 7061426, 7150652, 8717435, 11768308, 16906315]; ACSS3 [PMID 7061426, 7150652, 8717435, 11768308, 16906315]; AK5 [PMID 10215863, 11768308]; ALDOB [PMID 1679347, 1735445, 1988962, 2355017, 6361812, 7487879 and 5 more]; ALDOC [PMID 1679347, 1735445, 1988962, 2355017, 6361812, 7487879 and 5 more]; AMACR [PMID 7649182, 8387517, 8943006, 9271077, 10709654, 11060344 and 4 more]; BAAT [PMID 1679347, 7487879, 8188243, 9153233, 10092594, 10578051 and 13 more]; CMPK1 [PMID 10462544, 11768308, 11912132]; CRAT [PMID 1679347, 7487879, 7654220, 7829107, 8188243, 11591435 and 3 more]; CROT [PMID 2005, 1679347, 7487879, 7829107, 8188243, 11356164 and 6 more].
ACOX3 catalyses a step that follows the step catalysed by ECI2 [PMID 7775433, 8973539, 10407780, 11356167]; EHHADH [PMID 7775433, 10407780]; GNPAT [PMID 1679347, 7487879, 8188243, 9459311, 11591435, 12814641 and 1 more]; HSD17B4 [PMID 7775433, 8973539, 10407780, 11356164, 11356167]; IDH1 [PMID 1679347, 1735445, 1988962, 2355017, 6361812, 7487879 and 5 more]; IDH2 [PMID 1679347, 1735445, 1988962, 2355017, 6361812, 7487879 and 5 more]; ITPA [PMID 1679347, 1735445, 1988962, 2355017, 6361812, 7487879 and 5 more]; NME1 [PMID 11768308]; NME2 [PMID 11768308]; NME3 [PMID 11768308]; NME6 [PMID 11768308]; OTC [PMID 7061426, 7150652, 8717435, 11768308, 16906315]; RRM1 [PMID 11768308, 14729598]; RRM2 [PMID 11768308, 14729598]; SCP2 [PMID 1679347, 7487879, 8188243, 10706581, 11591435, 12814641 and 1 more]; SLC25A19 [PMID 11226231, 11768308]; SLC27A2 [PMID 1047780, 1679347, 7487879, 7649996, 8188243, 8973539 and 17 more]; TUBA8 [PMID 1047780, 7775433, 7923814, 8973539, 9568246, 9920399 and 4 more].
ACOX3 catalyses a step that precedes the step catalysed by ACAA1 [PMID 1047780, 1679347, 7487879, 7649996, 7775433, 7923814 and 15 more]; ACAT2 [PMID 1679347, 7487879, 8188243, 11108725, 11591435, 12814641 and 1 more]; ACOT4 [PMID 1679347, 7487879, 8188243, 11013297, 11591435, 12814641 and 1 more]; ACOT8 [PMID 1121274, 1679347, 3746130, 6378901, 7487879, 8188243 and 5 more]; ACOX1 [PMID 1047780, 8973539, 10407780, 11135616, 11356167]; ACSL1 [PMID 1047780, 8973539, 9784915, 10407780, 10479480, 10675551 and 3 more]; ACSL3 [PMID 1047780, 8973539, 9784915, 10407780, 10479480, 10675551 and 3 more]; ACSL4 [PMID 1047780, 8973539, 9784915, 10407780, 10479480, 10675551 and 3 more]; ACSL5 [PMID 1047780, 8973539, 9784915, 10407780, 10479480, 10675551 and 3 more]; AK5 [PMID 10215863, 11768308]; BAAT [PMID 1679347, 7487879, 8188243, 11013297, 11591435, 12814641 and 1 more]; CAT [PMID 1679347, 1999334, 7487879, 7649996, 7775433, 8188243 and 21 more]; CMPK1 [PMID 10462544, 11768308, 11912132]; CRAT [PMID 1679347, 7487879, 7654220, 7829107, 8188243, 11591435 and 3 more]; CROT [PMID 1679347, 7487879, 7829107, 8188243, 11591435, 12814641 and 2 more]; DECR2 [PMID 7775433, 10407780, 12054595]; ECH1 [PMID 7775433, 10407780]; ECI2 [PMID 7775433, 8973539, 10407780, 11356164, 11356167]; HSD17B4 [PMID 7775433, 8387517, 8902629, 8943006, 8973539, 9089413 and 7 more]; ITPA [PMID 1735445, 1988962, 2355017, 6361812, 7892212, 8973539 and 2 more]; NME1 [PMID 11768308]; NME2 [PMID 11768308]; NME3 [PMID 11768308]; NME6 [PMID 11768308]; NT5C2 [PMID 8450671, 11768308].
ACOX3 catalyses a step that precedes the step catalysed by SCP2 [PMID 1679347, 1703300, 7487879, 8188243, 10706581, 11591435 and 2 more]; SLC25A19 [PMID 11226231, 11768308]; SLC27A2 [PMID 1047780, 8973539, 9784915, 10407780, 10479480, 10675551 and 3 more]; TUBA8 [PMID 1047780, 7649996, 7775433, 7923814, 8973539, 9271077 and 12 more].
ACOX3 controls consumption of (2S,6R,10R)-Trimethyl-hendecanoyl-CoA [PMID 9271077, 11356164]; 2'-deoxyadenosine 5'-monophosphate(2-) [PMID 11768308]; 4,8,12-trimethyltridecanoyl-CoA(4-) [PMID 9271077, 11356164]; FAD [PMID 1047780, 8973539, 10407780, 11135616, 11356167]; arachidonoyl-CoA(4-) [PMID 7775433, 10407780]; coenzyme A(4-) [PMID 1679347, 7487879, 8188243, 11591435, 12814641, 15599942]; dADP(3-) [PMID 11768308]; gamma-linolenoyl-CoA(4-) [PMID 7775433, 10407780]; palmitoleoyl-CoA(4-) [PMID 1047780, 8973539, 11135616]; pristanoyl-CoA [PMID 1679347, 7487879, 8188243, 11591435, 12814641, 15599942].
ACOX3 controls production of (2-trans,6-cis)-dodeca-2,6-dienoyl-CoA [PMID 7775433, 11356164]; (E)-2,3-didehydropristanoyl-CoA [PMID 8387517, 8943006, 9271077, 11356164, 15599942]; 2'-deoxyadenosine 5'-monophosphate(2-) [PMID 11768308]; 3alpha,7alpha,12alpha-trihydroxy-5beta-cholest-24-en-26-oyl-CoA [PMID 10709654]; FAD [PMID 1047780, 8973539, 10407780, 11135616, 11356167]; acetyl-CoA(4-) [PMID 1679347, 7487879, 8188243, 11591435, 12814641, 15599942]; dADP(3-) [PMID 11768308]; hydrogen peroxide [PMID 1679347, 7487879, 7649996, 7775433, 8188243, 8387517 and 12 more]; palmitoleoyl-CoA(4-) [PMID 1047780, 8973539, 11135616]; propionyl-CoA(4-) [PMID 1679347, 7487879, 8188243, 11591435, 12814641, 15599942].
ACOX3 is in a complex with ACAA1; EHHADH; HSD17B4.